Caption: Overview of activated whole-body arginine metabolic pathway in high-active mice compared to low-active mice. The direction of arrows depicts significantly higher or lower plasma concentration (red striped), whole-body production (green striped), or clearance (blue checkered) for ARG, CIT, ORN, GLN, GLU, PHE and NO. A lack of arrow within an amino acid or NO signifies no differences between mice.
Paper: Activated whole-body arginine pathway in high-active mice. Jorge Z. Granados, et al. PLoS One. 2020;15(6):e0235095. PMC7319332, F6
Pathway figure: Activated whole-body arginine pathway in high-active mice
